RHEA:10252: O-phosphoserine sulfhydrylase

Enzyme classification: EC 2.5.1.65, O-phosphoserine sulfhydrylase
Equation: O-phospho-L-serine + hydrogen sulfide + H(+) = L-cysteine + phosphate
Left side:
- O-phospho-L-serine [O-phosphonato-L-serine(2−)]: CHEBI:57524; formula C3H6NO6P, charge -2; SMILES [NH3+][C@@H](COP(=O)([O-])[O-])C(=O)[O-]
- hydrogen sulfide [hydrosulfide]: CHEBI:29919; formula HS, charge -1; SMILES [SH-]
- H(+) [hydron]: CHEBI:15378; formula H, charge 1; SMILES [H+]
Right side:
- L-cysteine [L-cysteine zwitterion]: CHEBI:35235; formula C3H7NO2S, charge 0; SMILES [NH3+][C@@H](CS)C(=O)[O-]
- phosphate [hydrogenphosphate]: CHEBI:43474; formula HO4P, charge -2; SMILES O=P([O-])([O-])O
Reaction SMILES (left to right): [NH3+][C@@H](COP(=O)([O-])[O-])C(=O)[O-].[H][S-].[H+]>>[NH3+][C@@H](CS)C(=O)[O-].O=P([O-])([O-])O
Status: approved, chemically balanced.
Gene Ontology function: GO:0033847 O-phosphoserine sulfhydrylase activity
Cross-references: MetaCyc 2.5.1.65-RXN; KEGG R07274

Enzymes curated in Swiss-Prot (2 proteins, 2 organisms):
- Aeropyrum pernix (strain ATCC 700893 / DSM 11879 / JCM 9820 / NBRC 100138 / K1): cysO, Protein CysO (Q9YBL2; experimental; PMID:16005886)
- Mycobacterium tuberculosis (strain ATCC 25618 / H37Rv): cysK2, S-sulfocysteine synthase (Q79FV4; physiological direction left-to-right; experimental; PMID:25022854)

Literature: PMID:12554945, PMID:12644499, PMID:12965218, PMID:16005886, PMID:25022854
